Fatty acid beta-oxidation 3
Caenorhabditis elegans pathway, WikiPathways WP499
Classified as: fatty acid beta degradation pathway

Molecular mechanisms regulating lipid storage and metabolism.

Updated from Charles Redfern and Nathan Salomonis' original by Magali Jaillard, Marijke Vermeer, Michiel Adrieans, Ron Schormans and Chris Evelo

Interactions (the order is not curated; it follows the arrows of the diagram):
1. [Beta Oxidation 2] leads to Butanoyl-CoA (dashed line)
2. Butanoyl-CoA leads to Cronoyl-CoA (catalysed by ACADS)
3. Cronoyl-CoA leads to (S)-3-Hydroxybutanoyl-CoA (catalysed by ech-6)
4. (S)-3-Hydroxybutanoyl-CoA leads to Acetoacetyl-CoA (catalysed by F54C8.1)
5. Acetoacetyl-CoA leads to Acetyl-CoA (catalysed by (B0303.3 (hadb-1), kat-1, T08B2.7 (ech-1.2)))
6. Acetyl-CoA leads to [TCA Cycle] (dashed line)
7. glutarate leads to Glutaryl-CoA (catalysed by LLC1.3 (dld-1))
8. Glutaryl-CoA leads to Cronoyl-CoA (catalysed by F54D5.7)

Genes and proteins (7): hadb-1, kat-1, ech-1.2, F54D5.7, ech-6, F54C8.1, dld-1

Metabolites: Cronoyl-CoA, Butanoyl-CoA (ChEBI 15517), Acetoacetyl-CoA (HMDB01484), (S)-3-Hydroxybutanoyl-CoA (CHEBI:15453), Acetyl-CoA (HMDB01206), glutarate (CHEBI:30921), Glutaryl-CoA (HMDB01339)

Linked pathways: TCA Cycle; Beta Oxidation 2
References:
- Elle IC et al. (2012) A method for measuring fatty acid oxidation in C. elegans. Worm. PMID 24058820